L-tryptophan biosynthesis in Salmonella enteritidis PT4 (strain P125109)

Class: Amino-acid biosynthesis

Sub-pathway: L-tryptophan from chorismate
Step 5 of 5: Tryptophan synthase alpha chain, gene trpA (SEN1307), UniProt B5R3P3, EC 4.2.1.20
  (1S,2R)-1-C-(indol-3-yl)glycerol 3-phosphate + L-serine = D-glyceraldehyde 3-phosphate + L-tryptophan + H2O [RHEA:10532]
  Evidence for the pathway: by sequence model
Step 5 of 5: Tryptophan synthase beta chain, gene trpB (SEN1308), UniProt B5R3P4, EC 4.2.1.20
  (1S,2R)-1-C-(indol-3-yl)glycerol 3-phosphate + L-serine = D-glyceraldehyde 3-phosphate + L-tryptophan + H2O [RHEA:10532]
  Cofactors: pyridoxal 5'-phosphate
  Function: The beta subunit is responsible for the synthesis of L-tryptophan from indole and L-serine.
  Evidence for the pathway: by sequence model
